hsa-miR-124-3p (part 1 of 2)
Homo sapiens, miRTarBase

Content: experimentally tested microRNA to target interactions; genes are those of the organism named

Repressed targets with strong evidence (116):
- ABCC4 (ATP binding cassette subfamily C member 4 (PEL blood group)): Luciferase reporter assay, Western blotting, qRT-PCR (site CGUAAGUGGCG); PMID 33946595
- ACTN4 (actinin alpha 4): Luciferase reporter assay, Western blotting, qRT-PCR; PMID 33330445
- ADAM17 (ADAM metallopeptidase domain 17): ELISA, qRT-PCR, Immunoblot, Luciferase reporter assay (site CAGCCUGCCCUGUGGGUGCCUUA); PMID 23979021
- AGO2 (argonaute RISC catalytic component 2): PAR-CLIP, luciferasereporterassay, qrt-pcr; PMID 33300035
- AHR (aryl hydrocarbon receptor): Luciferase reporter assay, Western blot (site GUUGCGUGCCUUAUGUUGAAA, GUUGCGUGCUCGCUGUUGAAA); Luciferase reporter assay, qRT-PCR, Western blot (site UAUAAAUGUUGCUAUGUGCCUUA); Microarray, Luciferase reporter assay, Western blot, Other; PMID 22024478, 26802080, 15806104
- AKT2 (AKT serine/threonine kinase 2): Immunoblot, Luciferase reporter assay, qRT-PCR, Western blot (site GUGCCUU); PMID 27175587
- AKT3 (AKT serine/threonine kinase 3): Microarray, PAR-CLIP, luciferasereporterassay, westernblotting, qrt-pcr; PMID 34277703
- AMOTL1 (angiomotin like 1): GFP reporter assay, Western blot, qRT-PCR (site UUGCUGCUUAAACUUGUGCCUUA); PMID 25218344
- APLN (apelin): Luciferase reporter assay (site UUCAAAGCAAAUGAAGUGCCUUU); PMID 32692577
- AR (androgen receptor): Luciferase reporter assay, qRT-PCR, Western blot (site UACUCCUCUGCAGUGCCUUG); Luciferase reporter assay; PMID 22386953, 23069658
- ATF4 (activating transcription factor 4): Western blotting, Immunohistochemistry (IHC), in vitro cullelar assays, qRT-PCR, Immunocytochemistry (ICC); PMID 33161580
- B4GALT1 (beta-1,4-galactosyltransferase 1): Luciferase reporter assay, qRT-PCR, Western blot (site CCUGACUUUUCCAAAGUGCCUUAAAAGAAA, CCUGACUUUUCCAAA AAAGAAA); PMID 27516205
- BDNF (brain derived neurotrophic factor): LacZ reporter assay; Other, LacZ reporter assay; PMID 23601049, 19703567
- CAMTA1 (calmodulin binding transcription activator 1): Luciferase reporter assay, qRT-PCR, Western blot (site GGGUCAGUGCUCUUGGUGCCUUU); PMID 23853098
- CAPNS1 (calpain small subunit 1): Immunoblot, Luciferase reporter assay, qRT-PCR (site CCCAGGUGCCCCAGUGCCUUU, CCCAGGUGCCCCAACACUCC); PMID 26530859
- CASC3 (CASC3 exon junction complex subunit): Luciferase reporter assay; PMID 27029030
- CAV1 (caveolin 1): Luciferase reporter assay, qRT-PCR, Western blot; Western blot; PMID 24000013, 26002553
- CBL (Cbl proto-oncogene): Luciferase reporter assay, qRT-PCR, Western blot (site UUUCCAAUCUAGUGCCUUC, AGCAGUGCCAUGUGCCUUC); PMID 27842510
- CCL2 (C-C motif chemokine ligand 2): Luciferase reporter assay; Luciferase reporter assay, qRT-PCR, Western blot (site AUUGAUGUGAAACAUGAUGCCUUA, AUUGAUGUGAAACAUGAAAAAAAA); PMID 19404929, 24122720
- CCN2 (cellular communication network factor 2): Luciferase reporter assay; PMID 22085528
- CCND2 (cyclin D2): Luciferase reporter assay, Western blot; PMID 23404119
- CD151 (CD151 molecule (Raph blood group)): Flow, Luciferase reporter assay, qRT-PCR, Western blot (site CAGAGGCAGCUUCAAGUGCCUUU); PMID 23816858
- CD274 (CD274 molecule): Luciferase reporter assay, qRT-PCR; Luciferase reporter assay, qRT-PCR, westernblotting (site GUUCCCAGGGCUGAGGAUCCAUGCCUUCUUUGUUUC); PMID 24577056, 33821473
- CDH2 (cadherin 2): Luciferase reporter assay, qRT-PCR, Western blot (site GUGCCUU, CACGGAA); PMID 27073840
- CDK2 (cyclin dependent kinase 2): Luciferase reporter assay, Western blot; PMID 19404929
- CDK4 (cyclin dependent kinase 4): Luciferase reporter assay, Western blot (site CAGAGAUUACUUUGCUGCCUUAA); Luciferase reporter assay, Western blot; Luciferase reporter assay (site CAGAGAUUACUUUGCUGCCUUAA, CAGAGAUUACUUUGCUAGACCAA); PMID 23761023, 23404119, 27323123
- CDK6 (cyclin dependent kinase 6): ChIP-seq, Western blot (site CCAUCUCUGCCUUAU); Immunohistochemistry, Luciferase reporter assay, Microarray, qRT-PCR, Western blot (site UUUCAUACCAUCUCUGCCUUAU, UUUCAUACCAUAGUCAGUACGG); Luciferase reporter assay, Western blot (site AUUUCAUACCAUCUCUGCCUUAU, AAAGCAUUUUAGAUAUGCCUUAA); Luciferase reporter assay; Luciferase reporter assay, qRT-PCR, Western blot; Luciferase reporter assay, Western blot; ChIP-seq, Western blot, Immunohistochemistry, Luciferase reporter assay, Microarray, qRT-PCR, Other; PMID 19435910, 17308079, 18607543, 17581274, 18577219, 19843643, 23404119, 20144549
- CEBPA (CCAAT enhancer binding protein alpha): Luciferase reporter assay, Western blot, Reporter assay; Luciferase reporter assay, Western blot, Reporter assay, Microarray, Other; PMID 18451139, 20029422
- CLOCK (clock circadian regulator): Luciferase reporter assay, qRT-PCR, Western blot; PMID 23792158
- CRKL (CRK like proto-oncogene, adaptor protein): Luciferase reporter assay, Western blotting, RNA-seq, Immunofluorescence, qRT-PCR; PMID 33094104
- CTDSP1 (CTD small phosphatase 1): Reporter assay; Microarray, Other, Reporter assay, PAR-CLIP; PMID 17403776, 18042700
- DNMT3B (DNA methyltransferase 3 beta): Mass spectrometry, Western blot; PMID 26497367
- E2F6 (E2F transcription factor 6): Luciferase reporter assay, qRT-PCR, Western blot; PMID 19843643
- EFNB1 (ephrin B1): qRT-PCR, Luciferase reporter assay, Western blot; PMID 20308325
- EGR1 (early growth response 1): Luciferase reporter assay, Western blot; PMID 27569005
- ELF4 (E74 like ETS transcription factor 4): Microarray, Other, luciferasereporterassay, qrt-pcr, rna-seq (site GCAGUUGGCAUUAAA); PMID 31624087
- ELK3 (ETS transcription factor ELK3): Luciferase reporter assay (site AACCAGUUGUGCCUUC); PMID 20144220
- ETS1 (ETS proto-oncogene 1, transcription factor): Luciferase reporter assay (site AUCUUUUGGAUGCAGGUGCCUUA); PMID 32692577
- EZH2 (enhancer of zeste 2 polycomb repressive complex 2 subunit): Immunohistochemistry, Luciferase reporter assay, qRT-PCR, Western blot, Reporter assay;qRT-PCR (site AUCAACUUUUUAUUGCCUUC); Luciferase reporter assay, qRT-PCR, Western blot, MTT assay, Quantitative proteomic approach (site UGCCUU, CUCCUCUGAAACAGCUGCCUUAG); Luciferase reporter assay, Western blot; Immunohistochemistry, Luciferase reporter assay, qRT-PCR, Western blot, Reporter assay;qRT-PCR, Proteomics, MTT assay, Quantitative proteomic approach, Northern blot, Microarray, Immunofluorescence staining, Immunoblotting (site CUCCUCUCAAACAGCUGCCUUAG); PMID 21672940, 24658854, 23404119, 34007334
- FLOT1 (flotillin 1): Luciferase reporter assay, qRT-PCR; Western blot; PMID 24330780, 26002553
- FOXA2 (forkhead box A2): Luciferase reporter assay, qRT-PCR; PMID 25408296
- FSTL1 (follistatin like 1): Microarray, luciferasereporterassay, westernblotting, qrt-pcr (site CAACUCCCUCUCCAAGUGCCUUG); PMID 34007334
- FXN (frataxin): Luciferase reporter assay; PMID 23382970
- GRB2 (growth factor receptor bound protein 2): Microarray, luciferasereporterassay, westernblotting, qrt-pcr; PMID 34277703
- GRIA1 (glutamate ionotropic receptor AMPA type subunit 1): Luciferase reporter assay, qRT-PCR; PMID 23595422
- GRIA2 (glutamate ionotropic receptor AMPA type subunit 2): Luciferase reporter assay, qRT-PCR; Luciferase reporter assay (site UUC--GUGCCUUA); PMID 23595422, 27013590
- GRIA3 (glutamate ionotropic receptor AMPA type subunit 3): Luciferase reporter assay, qRT-PCR; Luciferase reporter assay (site UUC--GUGCCUUA); PMID 23595422, 27013590
- HMGA1 (high mobility group AT-hook 1): Flow, Immunohistochemistry, Immunoprecipitaion, Luciferase reporter assay, Microarray, qRT-PCR, Western blot (site GGGAGGGUUCCCCUGGCCUUAAA); PMID 22249617
- HNRNPA2B1 (heterogeneous nuclear ribonucleoprotein A2/B1): Luciferase reporter assay, qRT-PCR, Western blot; PMID 22895557
- HOTAIR (HOX transcript antisense RNA): Flow, Immunohistochemistry, Luciferase reporter assay, qRT-PCR, Western blot (site CCGCCCGCAGAUGUGCCUUG); PMID 24775712
- IL6R (interleukin 6 receptor): ELISA, Flow, Immunohistochemistry, Immunoprecipitaion, In situ hybridization, Luciferase reporter assay, Microarray, qRT-PCR, Western blot; ELISA, Flow, qRT-PCR, Western blot; PMID 22153071, 27824145
- IQGAP1 (IQ motif containing GTPase activating protein 1): Luciferase reporter assay, qRT-PCR, Western blot; Luciferase reporter assay, Microarray (site GUGCCU); Immunoblot, Immunohistochemistry, qRT-PCR, Western blot; Luciferase reporter assay (site UUUUAUAUCUUAAGAGUGCCUUA, CUUGCUGCCCCACAUUGUGCCUUU); PMID 19843643, 15685193, 21196113, 26934121
- ITGB1 (integrin subunit beta 1): Immunoblot, Immunohistochemistry, qRT-PCR, Western blot; Luciferase reporter assay (site AGCUAAGGUCACAUUGUGCCUUU, ACAUUCUUGUUUUAAGUGCCUUU); Luciferase reporter assay (site UUCUUGUUUUAAGUGCCUUU, UAAGGUCACAUUGUGCCUUU); PMID 21196113, 21112327, 22085528
- ITGB3 (integrin subunit beta 3): Luciferase reporter assay (site CACAUACCUGGCCCUGUGCCUUG); PMID 23451109
- JAG1 (jagged canonical Notch ligand 1): Luciferase reporter assay, qRT-PCR, Western blot (site TAGAGTACACTGCCTGCCTTAA); Luciferase reporter assay, qRT-PCR, Western blot (site 5'UGUAUUUGAAAGUGCCUUU3', 5'UGUAUUUGAAAGUCCGCUU3'); PMID 22336710, 26612211
- KLF6 (KLF transcription factor 6): Luciferase reporter assay (site uugaccuucauaauggugccuua); PMID 24184980
- LAMC1 (laminin subunit gamma 1): Immunoblot, Immunohistochemistry, qRT-PCR, Western blot; PMID 21196113
- LINC00240 (long independently transcribed non-coding RNA 240): Luciferase reporter assay, Western blotting, Immunoprecipitaion (IP), qRT-PCR; PMID 32526811
- MAPK14 (mitogen-activated protein kinase 14): Immunoblot, Luciferase reporter assay, qRT-PCR; Microarray, Other, Immunoblot, Luciferase reporter assay, qRT-PCR; PMID 23109423, 15806104
- MECP2 (methyl-CpG binding protein 2): Luciferase reporter assay; PMID 23318130
- MGMT (O-6-methylguanine-DNA methyltransferase): Microarray, qRT-PCR, Western blot; PMID 27057640
- MTDH (metadherin): Luciferase reporter assay, qRT-PCR, Western blot (site UGCCUUA); PMID 27571703
- MTPN (myotrophin): Reporter assay; PMID 15806104
- MYH9 (myosin heavy chain 9): Microarray, Other, Proteomics;Microarray, luciferasereporterassay, westernblotting, qrt-pcr; PMID 32711535, 33330445
- MYO10 (myosin X): ELISA, Immunohistochemistry, Luciferase reporter assay, Microarray, qRT-PCR, Western blot (site GTGCCTTA); PMID 25749519
- NACC1 (nucleus accumbens associated 1): Luciferase reporter assay, Western blotting, qRT-PCR (site GCCAAAUGUUAGAUCGCUAUUGG); PMID 38577025
- NEAT1 (nuclear paraspeckle assembly transcript 1): Luciferase reporter assay (site AAAUCGUGCCUUAGAAACA, GGGCGAGUGCCUUUACUACA); PMID 27075229
- NFATC1 (nuclear factor of activated T cells 1): Luciferase reporter assay, qRT-PCR, Western blot (site AUCAAAACACUGGAAGUGCCUUA, ACAUGUUUAAUGAUCGUGCCUUA); Microarray, Other, Luciferase reporter assay, qRT-PCR, Western blot; PMID 23853098, 18042700
- NFKBIZ (NFKB inhibitor zeta): Luciferase reporter assay, qRT-PCR, Western blot (site UCUGUACAUAGACCAUUUGCCUUAUAUUGGC, CAUAGACCAUUCUAACCG); PMID 19502795
- NOS3 (nitric oxide synthase 3): Luciferase reporter assay (site UCCCCUCUUGAGGUGGUGCCUUC); PMID 32692577
- NR3C1 (nuclear receptor subfamily 3 group C member 1): Luciferase reporter assay, Western blot, pMIR-REPORT, Northern blot; Luciferase reporter assay, Western blotting, qRT-PCR (site CUUAAUAAGAAUGGUUGCCUUAA//CAGAAAAGGGAAGUUGUGCCUUU); PMID 19131573, 35270010
- NR3C2 (nuclear receptor subfamily 3 group C member 2): Luciferase reporter assay, qRT-PCR; PMID 19944075
- NRP1 (neuropilin 1): Microarray, luciferasereporterassay, rna-seq; PMID 33912463
- OGFRP1 (opioid growth factor receptor pseudogene 1): Immunoprecipitaion (IP), In situ hybridization, Luciferase reporter assay, qRT-PCR (site CCAGGGUGUCGGUGCCUUC); PMID 32428870
- PARP1 (poly(ADP-ribose) polymerase 1): Luciferase reporter assay, Western blotting; Luciferase reporter assay, Western blotting (site UUAGAAUGUCUGCCUUA); PMID 32641757, 34131409
- PIK3CA (phosphatidylinositol-4,5-bisphosphate 3-kinase catalytic subunit alpha): Luciferase reporter assay, qRT-PCR, Western blot (site gcaauuucauguuaugccuuaa, gcaauuucauguuaugcgguaa); Luciferase reporter assay, Western blotting, qRT-PCR (site GCGCAATTTCATGTTATGCCTTAA); PMID 22940133, 34747105
- PIM1 (Pim-1 proto-oncogene, serine/threonine kinase): Luciferase reporter assay (site GCAGUUCUGG--AUGGUGUGCCUUC, UCCGACUCUUUCUGAGUGCCUUC); PMID 27088547
- PLEC (plectin): Proteomics;Microarray, luciferasereporterassay, westernblotting, qrt-pcr; PMID 33330445
- PPP1R13L (protein phosphatase 1 regulatory subunit 13 like): Luciferase reporter assay, Western Blotting, qRT-PCR (site UUAAAUUUAGUAAUCUGCCUUAG, UUAAAUUUAGUAAUCUCCGUAAG); Luciferase reporter assay, Western blot (site UUAAAUUUAGUAAUCUGCCUUAG); PMID 23691514, 23624869
- PRKAA2 (protein kinase AMP-activated catalytic subunit alpha 2): Luciferase reporter assay, Microarray; PMID 33681194
- PRRX1 (paired related homeobox 1): qRT-PCR, Luciferase reporter assay, Western blot (site CACGGAA); PMID 24705396
- PTBP1 (polypyrimidine tract binding protein 1): Luciferase reporter assay, qRT-PCR, Western blot (site CGACUUGGCUUCCUUGUGCCUUA); Luciferase reporter assay, qRT-PCR, Western blot; Western blot, qRT-PCR; Luciferase reporter assay, qRT-PCR, Western blot (site AAAAAGCAGCUGAAGUG-CCUUAAGAA, AAAAAGCAGCUGAAAAAAAAAAAGAA); PMID 23853098, 22895557, 24865424, 24122720
- RAB27A (RAB27A, member RAS oncogene family): Microarray, luciferasereporterassay, westernblotting, qrt-pcr; PMID 32974168, 32815642
- RAB32 (RAB32, member RAS oncogene family): Microarray, luciferasereporterassay, westernblotting, qrt-pcr; PMID 32974168
- RAC1 (Rac family small GTPase 1): qRT-PCR, Western blot, Luciferase assay; PMID 23334332
- RAP2A (RAP2A, member of RAS oncogene family): Immunocytochemistry, Luciferase reporter assay, qRT-PCR, Western blot; PMID 27221778
- RCAN1 (regulator of calcineurin 1): Microarray, luciferasereporterassay, westernblotting, qrt-pcr; PMID 32467610
- RDH10 (retinol dehydrogenase 10): Luciferase reporter assay, Reporter assay; PMID 17724173
- RELA (RELA proto-oncogene, NF-kB subunit): Luciferase reporter assay, Microarray, Microarray;Other (site GUGCCU); PMID 15685193
- REST (RE1 silencing transcription factor): Luciferase reporter assay, qRT-PCR; PMID 24068568
- RGS4 (regulator of G protein signaling 4): Luciferase reporter assay (site ccguaaguggcgcacggaau); PMID 23332465
- RHOG (ras homolog family member G): Luciferase reporter assay (site CUUUUUCUCUGAGUGCCUUU, UAAGGUCACAUUGUGCCUUU); Luciferase reporter assay, Western blot (site CUCCCCCCACCAGUUGUGCCUUG, UUGUCCGCCUCAGCU-GUGCCUUA); Luciferase reporter assay, Microarray, Other, westernblotting, qrt-pcr; Luciferase reporter assay, Microarray, Other, westernblotting, qrt-pcr (site CUCCCCCCACCAGUUGUGCCUUG); PMID 22085528, 26746014, 18042700, 33649803
- ROCK1 (Rho associated coiled-coil containing protein kinase 1): Luciferase reporter assay (site AUUGUCCUUUUAGUGCCUUA); Luciferase reporter assay, qRT-PCR, Western blot (site UUUUUUUUUAAUGACUUAA, UUUUUUUUUAAUCAGUAAA); Luciferase reporter assay, Western blot, qRT-PCR (site acCAUGUGACCGACUGCCUUg); PMID 22085528, 25169484, 23936026
- ROCK2 (Rho associated coiled-coil containing protein kinase 2): Immunohistochemistry, Luciferase reporter assay, qRT-PCR, Western blot, Reporter assay;qRT-PCR (site UACCCAUUUUGAAUGCCUUA); PMID 21672940
- RRAS (RAS related): Luciferase reporter assay, qRT-PCR, Western blot (site GGCUACUGCCACUGUGUGCCUUC, GGCUACUGCCACUGUCUGGCUUC); PMID 24861879
- SARM1 (sterile alpha and TIR motif containing 1): Immunoprecipitaion (IP), In situ hybridization, Luciferase reporter assay, qRT-PCR (site CCACCCUACCCCAUGCCUUG); PMID 32428870
- SART3 (spliceosome associated factor 3, U4/U6 recycling protein): Luciferase reporter assay, qRT-PCR, Western blot; PMID 25928721
- SGPL1 (sphingosine-1-phosphate lyase 1): Luciferase reporter assay, qRT-PCR (site UCAUUUUUUUUAUAUUGCCUUAU, UUCAGGAAUUACACUGUGCCUUU); PMID 25559917
- SIRT1 (sirtuin 1): Luciferase reporter assay, qRT-PCR, Western blot (site aggaauuguuccaccagcauuag); PMID 27646435
- SLC16A1 (solute carrier family 16 member 1): Luciferase reporter assay, Western blot, Reporter assay;Western blot;qRT-PCR (site TAAAGATTATAATATGTGCCTTAAG, TAAAGATTATAATATACAAAGCTTG); PMID 19427019
- SMOX (spermine oxidase): Luciferase reporter assay, qRT-PCR, Western blot; PMID 27041578
- SMYD3 (SET and MYND domain containing 3): Luciferase reporter assay, qRT-PCR, Western blot; Luciferase reporter assay (site ugugucuuuguugaaugccuuau, ugugucuuuguugaaucggaaau); PMID 19843643, 22819820
- SNAI2 (snail family transcriptional repressor 2): Luciferase reporter assay (site CAGACGCGAACUCAGGUGCCUUA, GCCAAUUAACAGUAUGUGCCUUG); Luciferase reporter assay (site CAGACGCGAACUCAGGUGCCUUA); Immunoblot, Immunofluorescence, Luciferase reporter assay, qRT-PCR (site CAGACGCGAACUCAGGUGCCUUA, GCCAAUUAACAGUAUGUGCCUUG); PMID 22253443, 22262409, 23250910
- SNHG14 (small nucleolar RNA host gene 14): Luciferase reporter assay, qRT-PCR; PMID 32236565
- SOS1 (SOS Ras/Rac guanine nucleotide exchange factor 1): Luciferase reporter assay, qRT-PCR, Western blot (site GUUUAGUAAAUUCCAUGCCUUA, GUUUAGUAAAUUCCACCGGCCA); PMID 23817964
- SPHK1 (sphingosine kinase 1): Flow, Immunohistochemistry, Luciferase reporter assay, qRT-PCR, Western blot (site CCCCUGGGCCGCGCUGUGCCUUAG, CCCCUGGGCCGCGCUGIGCCGGAG); Luciferase reporter assay, Western blot; Luciferase reporter assay, Western blot (site CCCCUGGGCCGCGCUGUGCCUUA); PMID 22450659, 28386327, 28212569
- STAT3 (signal transducer and activator of transcription 3): Luciferase reporter assay, qRT-PCR, Western blot; Immunofluorescence, Immunohistochemistry, Luciferase reporter assay, Western blot; Luciferase reporter assay, qRT-PCR, immunostaining, Western blotting; Luciferase reporter assay (site cagccugcccugugggugccuua, cagccugcccugugggacggaaa); ELISA, Immunohistochemistry, Luciferase reporter assay, qRT-PCR, Western blot (site AGGUUGUUUCUGUGGGUGCCUUA); Luciferase reporter assay; Flow, qRT-PCR, Western blot; Luciferase reporter assay (site UUUCUGUGGGUGCCUUA, UUUCUGUGGCACGGAAA); ELISA, Flow, qRT-PCR, Western blot; Luciferase reporter assay, qRT-PCR, Western blot (site GUGCCUU, GUCGGUU); Luciferase reporter assay, qRT-PCR, Western blot, Immunofluorescence, Immunohistochemistry, immunostaining, Western blotting, ELISA, Flow; PMID 24287565, 24211205, 23940556, 24184980, 23856509, 26993295, 26109806, 26707908, 27824145, 25531908, 25928665, 32850781 and 1 more
- SYCP1 (synaptonemal complex protein 1): Flow cytometry, In situ hybridization, Luciferase reporter assay, qRT-PCR, Western blot; Luciferase reporter assay; PMID 23548312, 23313552
- TFAP4 (transcription factor AP-4): Proteomics;Microarray, luciferasereporterassay, qrt-pcr, westernblotting (site CAAGAGGCCACCGTGCCTTT); PMID 33717268
- TPST2 (tyrosylprotein sulfotransferase 2): Microarray, luciferasereporterassay, westernblotting, qrt-pcr (site GACAGGCUGCUGUCUGUGCCUUA); PMID 34007334
- TRIB3 (tribbles pseudokinase 3): Luciferase reporter assay, Microarray, qRT-PCR, Western blot; PMID 27845424
- UHRF1 (ubiquitin like with PHD and ring finger domains 1): Luciferase reporter assay, Western blot (site GUGCCUU, CUCCGUA); PMID 26310391
- VIM (vimentin): Luciferase reporter assay, qRT-PCR, Western blot; Luciferase reporter assay, qRT-PCR, Western blot, Other, Proteomics;Microarray; PMID 19843643, 0
- XRCC6 (X-ray repair cross complementing 6): Luciferase reporter assay (site cccucccaccucacugugccuua, cccucccaccucacucacccuua); PMID 24166354
- ZEB2 (zinc finger E-box binding homeobox 2): Luciferase reporter assay, RNA-seq, qRT-PCR; PMID 32046742
- ZNRD2 (zinc ribbon domain containing 2): Western blot, Luciferase reporter assay; PMID 25639871

Tested and not found to be a functional target (67):
- ACTR3 (actin related protein 3): Proteomics;Microarray; PMID 18668037
- ADIPOR2 (adiponectin receptor 2): Reporter assay; PMID 15806104
- ALDOB (aldolase, fructose-bisphosphate B): Proteomics;Microarray; PMID 18668037
- BACE1 (beta-secretase 1): Luciferase reporter assay; PMID 18434550
- CCDC86 (coiled-coil domain containing 86): Proteomics;Microarray; PMID 18668037
- CCT3 (chaperonin containing TCP1 subunit 3): Proteomics;Microarray; PMID 18668037
- CD2BP2 (CD2 cytoplasmic tail binding protein 2): Proteomics;Microarray; PMID 18668037
- CDKN2AIP (CDKN2A interacting protein): Proteomics;Microarray; PMID 18668037
- CHMP2B (charged multivesicular body protein 2B): qRT-PCR; PMID 20362537
- CHRAC1 (chromatin accessibility complex subunit 1): Proteomics;Microarray; PMID 18668037
- CNP (2',3'-cyclic nucleotide 3' phosphodiesterase): Proteomics;Microarray; PMID 18668037
- CPSF4 (cleavage and polyadenylation specific factor 4): Proteomics;Microarray; PMID 18668037
- CSRP1 (cysteine and glycine rich protein 1): Proteomics;Microarray; PMID 18668037
- DIS3 (DIS3 exosome endoribonuclease and 3'-5' exoribonuclease): Proteomics;Microarray; PMID 18668037
- DKC1 (dyskerin pseudouridine synthase 1): Proteomics;Microarray; PMID 18668037
- DPF2 (double PHD fingers 2): Proteomics;Microarray; PMID 18668037
- EIF2S2 (eukaryotic translation initiation factor 2 subunit beta): Proteomics;Microarray; PMID 18668037
- FLOT2 (flotillin 2): Proteomics;Microarray; PMID 18668037
- GAR1 (GAR1 ribonucleoprotein): Proteomics;Microarray; PMID 18668037
- GLIPR2 (GLI pathogenesis related 2): Proteomics;Microarray; PMID 18668037
- GNAI2 (G protein subunit alpha i2): Proteomics;Microarray; PMID 18668037
- GTF3C5 (general transcription factor IIIC subunit 5): Proteomics;Microarray; PMID 18668037
- HNRNPCL1 (heterogeneous nuclear ribonucleoprotein C like 1): Proteomics;Microarray; PMID 18668037
- HSD17B10 (hydroxysteroid 17-beta dehydrogenase 10): Proteomics;Microarray; PMID 18668037
- IFI16 (interferon gamma inducible protein 16): Proteomics;Microarray; PMID 18668037
- ILF2 (interleukin enhancer binding factor 2): Proteomics;Microarray; PMID 18668037
- INO80C (INO80 complex subunit C): Proteomics;Microarray; PMID 18668037
- KRT14 (keratin 14): Proteomics;Microarray; PMID 18668037
- KRT17P2 (keratin 17 pseudogene 2): Proteomics;Microarray; PMID 18668037
- LAS1L (LAS1 like ribosome biogenesis factor): Proteomics;Microarray; PMID 18668037
- LMNA (lamin A/C): Proteomics;Microarray; PMID 18668037
- MBD3 (methyl-CpG binding domain protein 3): Proteomics;Microarray; PMID 18668037
- MBNL1 (muscleblind like splicing regulator 1): Proteomics;Microarray; PMID 18668037
- MCM7 (minichromosome maintenance complex component 7): Proteomics;Microarray; PMID 18668037
- MED10 (mediator complex subunit 10): Proteomics;Microarray; PMID 18668037
- MED20 (mediator complex subunit 20): Proteomics;Microarray; PMID 18668037
- MISP (mitotic spindle positioning): Proteomics;Microarray; PMID 18668037
- MSN (moesin): Proteomics;Microarray; PMID 18668037
- NIP7 (nucleolar pre-rRNA processing protein NIP7): Proteomics;Microarray; PMID 18668037
- NMNAT1 (nicotinamide nucleotide adenylyltransferase 1): Proteomics;Microarray; PMID 18668037
- NONO (non-POU domain containing octamer binding): Proteomics;Microarray; PMID 18668037
- NRAS (NRAS proto-oncogene, GTPase): Proteomics;Microarray; PMID 18668037
- NSUN2 (NOP2/Sun RNA methyltransferase 2): Proteomics;Microarray; PMID 18668037
- ORC1 (origin recognition complex subunit 1): Proteomics;Microarray; PMID 18668037
- PEA15 (proliferation and apoptosis adaptor protein 15): Western blot; PMID 20388802
- POLR2J (RNA polymerase II subunit J): Proteomics;Microarray; PMID 18668037
